Cholesterol synthesis pathway
Increased Expression of RhoA in Epithelium and Smooth Muscle of Obese Mouse Models: Implications for Isoprenoid Control of Airway Smooth Muscle and Fibroblasts. Kristie R. Ross, et al. J Allergy (Cairo). 2013;2013:740973. PMC3693156, F1

The cholesterol synthesis pathway. A branch point off the cholesterol synthesis pathway results in the synthesis of the isoprenoids farnesyl pyrophosphate (FPP) and geranylgeranyl pyrophosphate (GGPP). FPP and GGPP serve as important lipid attachments for a variety of proteins. Geranylgeranylation is necessary for the function of the Rho family of GTPases, including RhoA.

Candidate Homo sapiens genes, from OCR of the figure and alias matching: RHOA, CDC42, RAC1
